Target: AKAP17A
Organism: Homo sapiens
Identifier: Q02040
Protein name: A-kinase anchor protein 17A

Regulation collected from pathway and interaction resources:
Binding partners, no direction known: CCDC85B [HPRD, SPIKE; PMID 16189514]; CEP70 [HuRI, IntAct; PMID 25416956, 31515488, 32296183]; MDFI [HPRD, SPIKE; PMID 16189514, 16713569, 17145710]; NINL [HPRD, SPIKE; PMID 16189514]; RNPS1 [HINT, IntAct, SPIKE; PMID 17353931, 33961781, 17145710]; ZRANB2 [HPRD, IntAct, Lit-BM-17, SPIKE; PMID 16982639, 17145710]

Intercellular roles and location: intracellular